MNXR160453: Omega-3 desaturase (14:0/18:3(9Z,12Z,15Z))(PC sn-2)

Reaction: Phosphatidylcholine(14:0/18:2(9Z,12Z)) + 2 NADH + 2 Ferricytochrome b5 + O2 = Phosphatidylcholine(14:0/18:3(9Z,12Z,15Z)) + 2 Ferrocytochrome b5 + 2 NAD(+) + 2 H2O
Not balanced or not checked.

The same reaction in each source database:
- BiGG PCW3DS_MYRS_ALNA_sn2_c (Omega-3 desaturase (14:0/18:3(9Z,12Z,15Z))(PC sn-2)): 2 H2O H2O + 2 Nicotinamide adenine dinucleotide + 2 Ferrocytochrome b5 + Phosphatidylcholine(14:0/18:3(9Z,12Z,15Z)) = 2 Nicotinamide adenine dinucleotide - reduced + O2 O2 + 2 Ferricytochrome b5 + Phosphatidylcholine(14:0/18:2(9Z,12Z))
